DLAT (Homo sapiens): relations recorded in PathBank
Pathway Commons derived these pairs by rule from the database's reactions. Any PMIDs belong to those reactions, and may not test the pair.

DLAT catalyses a step that follows the step catalysed by ACAA2 [PMID 2198287, 3174635, 4721607, 8241273, 9045657, 16049940 and 1 more]; ACAT2 [PMID 2198287, 15733928]; AGXT; ALDH2; BAAT; COASY; GCAT; GLYAT [PMID 931988, 3174635, 3705620, 7802672, 9045657, 16049940]; GNPNAT1; GPT; GPT2 [PMID 11863375, 12651851, 19360321, 21908116]; HADHA [PMID 3174635, 9045657, 16049940, 19737925]; HADHB [PMID 2198287, 3174635, 9045657, 16049940, 19737925]; HMGCS1; HMGCS2 [PMID 3174635, 9045657, 11479731, 16049940].
DLAT catalyses a step that precedes the step catalysed by ACAA2 [PMID 2198287, 3174635, 4721607, 8241273, 9045657, 16049940 and 1 more]; ACAT2 [PMID 2198287, 15733928]; GCAT; GNPNAT1; HADHA; HADHB [PMID 2198287, 7639525]; HMGCS1; HMGCS2 [PMID 3174635, 9045657, 11479731, 16049940].